Ortholog: Chs5-Arf1p-binding protein BUD7/BCH1
KEGG ortholog K19881
Symbol: BUD7, BCH1

Functional classification:
KEGG Orthology (KO) > Brite Hierarchies > Protein families: genetic information processing > Membrane trafficking
Membrane trafficking > Exocytosis > Others > Exomer complex

Genes in model organisms:
Saccharomyces cerevisiae (budding yeast): BCH1, BUD7
Schizosaccharomyces pombe (fission yeast): bch1

References:
Trautwein M et al. Arf1p, Chs5p and the ChAPs are required for export of specialized cargo from the Golgi. EMBO J 25:943-54 (2006) PMID:16498409
